Cnot6l (MGI:MGI:2443154)
Organism: Mus musculus
Type: Gene Ontology causal activity model

Annotated activities:
- Cnot6l acts causally upstream of or within mRNA destabilization [PMID 17452450]
- Cnot6l acts causally upstream of or within positive regulation of cell population proliferation [PMID 17452450]
- Cnot6l acts causally upstream of or within nuclear-transcribed mRNA catabolic process, deadenylation-dependent decay [PMID 17452450]
- Cnot6l has poly(A)-specific ribonuclease activity [PMID 17452450]
- Cnot6l has protein binding; input Cnot9 [PMID 17452450]
- Cnot6l has protein binding; input Cnot3 [PMID 17452450]
- Cnot6l has protein binding; input Cnot1 [PMID 17452450]
- Cnot6l has protein binding; input Chaf1b [PMID 17452450]
Other statements:
- Cnot6l (located in cytoplasm) [PMID 17452450]